Regulator: BATF (basic leucine zipper ATF-like transcription factor)
Species: Homo sapiens
Database: CollecTRI2
Regulator class: DNA-binding transcription factor
Content: signed links from curated resources and from text mining of abstracts (ExTRI2); counts in brackets are statements of an increase or a decrease

Activated targets (42):
- IL3 (interleukin 3): ExTRI2; PMID 24290279
- IL26 (interleukin 26): ExTRI2; PMID 29588546
- IL9 (interleukin 9): ExTRI2 (9 up, 1 down); PMID 32985505, 29233972, 30617301, 24216482, 31451674, 31776325, 26297763
- SLC17A5 (solute carrier family 17 member 5): ExTRI2; PMID 30498928
- AICDA (activation induced cytidine deaminase): ExTRI2 (3 up, 0 down); PMID 31028100, 21572431, 29898247, 34693907
- IL23R (interleukin 23 receptor): ExTRI2 (2 up, 0 down); PMID 29588546, 28555647
- IL17F (interleukin 17F): ExTRI2; PMID 19578362, 29588546
- CD79A (CD79a molecule): ExTRI2; PMID 27073891
- IL10 (interleukin 10): ExTRI2, CytReg (5 up, 0 down); PMID 28166218, 38054003, 22992524, 30117603, 12594265
- GPT (glutamic--pyruvic transaminase): ExTRI2; PMID 30498928
- TGFB1 (transforming growth factor beta 1): ExTRI2; PMID 34096887
- LCK (LCK proto-oncogene, Src family tyrosine kinase): ExTRI2; PMID 16380965
- CD44 (CD44 molecule (IN blood group)): ExTRI2; PMID 36911703
- AHR (aryl hydrocarbon receptor): ExTRI2; PMID 29588546
- MMP9 (matrix metallopeptidase 9): ExTRI2; PMID 19268464
- IL17A (interleukin 17A): ExTRI2, CytReg, NTNU Curated (9 up, 1 down); PMID 22983707, 23203924, 21572431, 23537103, 19578362, 30498928, 34348976, 25838550 and 3 more
- TIGIT (T cell immunoreceptor with Ig and ITIM domains): ExTRI2; PMID 36911703
- IL4 (interleukin 4): ExTRI2, Pavlidis2021 (6 up, 0 down); PMID 26278622, 27798167, 27581382, 12594265
- MMP2 (matrix metallopeptidase 2): ExTRI2; PMID 19268464
- IL21 (interleukin 21): ExTRI2, CytReg (5 up, 0 down); PMID 22983707, 28166218, 19578362, 23828737, 31756235
- CCR9 (C-C motif chemokine receptor 9): ExTRI2 (3 up, 0 down); PMID 23460729
- IL22 (interleukin 22): ExTRI2 (3 up, 0 down); PMID 30498928, 19578362, 29588546
- BCL6 (BCL6 transcription repressor): ExTRI2; PMID 21572431, 30833348
- CTLA4 (cytotoxic T-lymphocyte associated protein 4): ExTRI2; PMID 22992524, 30559442
- BATF3 (basic leucine zipper ATF-like transcription factor 3): ExTRI2 (2 up, 0 down); PMID 27581382, 29529253
- IFIT1B (interferon induced protein with tetratricopeptide repeats 1B): ExTRI2; PMID 16380965
- FLG (filaggrin): ExTRI2; PMID 36160706
- IL23A (interleukin 23 subunit alpha): ExTRI2, CytReg (2 up, 0 down); PMID 22983707, 25838550
- MYC (MYC proto-oncogene, bHLH transcription factor): ExTRI2 (3 up, 0 down); PMID 36182745, 37767768, 28494239
- IL12A (interleukin 12A): ExTRI2; PMID 30117603
- CCND2 (cyclin D2): ExTRI2; PMID 36182745
- GBP5 (guanylate binding protein 5): ExTRI2 (3 up, 0 down); PMID 34042221
- IGHE (immunoglobulin heavy constant epsilon): ExTRI2; PMID 24290279
- IL13 (interleukin 13): ExTRI2 (2 up, 0 down); PMID 27798167, 31924686, 12594265
- RORC (RAR related orphan receptor C): ExTRI2; PMID 28555647
- ICOS (inducible T cell costimulator): ExTRI2 (2 up, 0 down); PMID 36911703, 30559442
- IRF4 (interferon regulatory factor 4): ExTRI2, Pavlidis2021 (5 up, 0 down); PMID 26278622, 36182745, 37767768, 38085608
- PRDM1 (PR/SET domain 1): ExTRI2 (2 up, 0 down); PMID 24584090, 26527008
- KLRG1 (killer cell lectin like receptor G1): ExTRI2; PMID 36911703
- TM4SF1 (transmembrane 4 L six family member 1): ExTRI2; PMID 35730016
- MAF (MAF bZIP transcription factor): ExTRI2, Pavlidis2021; PMID 26278622, 21572431
- EBI3 (Epstein-Barr virus induced 3): ExTRI2; PMID 30117603

Repressed targets (21):
- BCL2L11 (BCL2 like 11): ExTRI2; PMID 28494239
- CCR6 (C-C motif chemokine receptor 6): ExTRI2; PMID 28580944
- CDKN2A (cyclin dependent kinase inhibitor 2A): ExTRI2 (0 up, 2 down); PMID 24344258
- CSF1R (colony stimulating factor 1 receptor): ExTRI2; PMID 28760770
- CXADRP1 (CXADR pseudogene 1): ExTRI2; PMID 34330783
- FOXP3 (forkhead box P3): ExTRI2 (2 up, 2 down); PMID 30021159, 37587835, 27648151
- GZMB (granzyme B): ExTRI2; PMID 24584090
- IFNG (interferon gamma): ExTRI2 (0 up, 2 down); PMID 24584090, 31681314
- IL2 (interleukin 2): ExTRI2 (1 up, 2 down); PMID 36917143, 12594265, 31681314
- IL5 (interleukin 5): ExTRI2 (1 up, 1 down); PMID 36160706, 12594265
- NFIL3 (nuclear factor, interleukin 3 regulated): ExTRI2 (1 up, 1 down); PMID 29898247, 33277375
- PDCD1 (programmed cell death 1): ExTRI2 (0 up, 3 down); PMID 37712938
- RORA (RAR related orphan receptor A): ExTRI2; PMID 19726487
- S100A8 (S100 calcium binding protein A8): ExTRI2; PMID 36160706
- S100A9 (S100 calcium binding protein A9): ExTRI2; PMID 36160706
- SIRT1 (sirtuin 1): ExTRI2, NTNU Curated; PMID 21873234
- TBX21 (T-box transcription factor 21): ExTRI2 (1 up, 1 down); PMID 34282329, 24584090, 21873234
- TCF7 (transcription factor 7): ExTRI2; PMID 35514970
- TNF (tumor necrosis factor): ExTRI2; PMID 36160706
- TOX (thymocyte selection associated high mobility group box): ExTRI2; PMID 34282330
- WNT10A (Wnt family member 10A): ExTRI2; PMID 29898247

Targets with no sign in the literature, given a positive sign by the database's default rules (12):
- GPR183 (G protein-coupled receptor 183): ExTRI2; PMID 27829444
- WAS (WASP actin nucleation promoting factor): ExTRI2; PMID 38146020
- SULT2A1 (sulfotransferase family 2A member 1): ExTRI2; PMID 25599561, 28783152
- CD2 (CD2 molecule): TRRUST; PMID 22592317
- ITGA4 (integrin subunit alpha 4): ExTRI2; PMID 23460729
- PPARG (peroxisome proliferator activated receptor gamma): ExTRI2; PMID 25599561
- PLEK (pleckstrin): ExTRI2; PMID 27829444
- PTPRC (protein tyrosine phosphatase receptor type C): ExTRI2; PMID 27829444
- STAT3 (signal transducer and activator of transcription 3): GEREDB; PMID 12444555
- KLF2 (KLF transcription factor 2): ExTRI2; PMID 34282329
- BHLHE40 (basic helix-loop-helix family member e40): ExTRI2; PMID 36204213
- CCR8 (C-C motif chemokine receptor 8): ExTRI2; PMID 33852825
